L-lysine degradation via saccharopine pathway in Mus musculus (Mouse)

Class: Amino-acid degradation

Sub-pathway: glutaryl-CoA from L-lysine
Step 1 of 6: Alpha-aminoadipic semialdehyde synthase, mitochondrial, gene Aass, UniProt Q99K67, EC 1.5.1.8, 1.5.1.9
  L-lysine + 2-oxoglutarate + NADPH + H(+) => L-saccharopine + NADP(+) + H2O [RHEA:19373] PMID:10567240
  L-saccharopine + NAD(+) + H2O => (S)-2-amino-6-oxohexanoate + L-glutamate + NADH + H(+) [RHEA:24520] PMID:10567240
  Location: Mitochondrion
  Function: Bifunctional enzyme that catalyzes the first two steps in lysine degradation.
  Evidence for the pathway: curator inference (PMID:10567240)
Step 2 of 6: Alpha-aminoadipic semialdehyde synthase, mitochondrial, gene Aass, UniProt Q99K67, EC 1.5.1.8, 1.5.1.9
  L-lysine + 2-oxoglutarate + NADPH + H(+) => L-saccharopine + NADP(+) + H2O [RHEA:19373] PMID:10567240
  L-saccharopine + NAD(+) + H2O => (S)-2-amino-6-oxohexanoate + L-glutamate + NADH + H(+) [RHEA:24520] PMID:10567240
  Location: Mitochondrion
  Function: Bifunctional enzyme that catalyzes the first two steps in lysine degradation.
  Evidence for the pathway: curator inference (PMID:10567240)
Step 4 of 6: Kynurenine/alpha-aminoadipate aminotransferase, mitochondrial, gene Aadat, UniProt Q9WVM8, EC 2.6.1.39, 2.6.1.4, 2.6.1.63, 2.6.1.7, 2.6.1.73
  L-kynurenine + 2-oxoglutarate => kynurenate + L-glutamate + H2O [RHEA:65560]
  L-2-aminoadipate + 2-oxoglutarate = 2-oxoadipate + L-glutamate [RHEA:12601]
  glycine + 2-oxoglutarate = glyoxylate + L-glutamate [RHEA:14089]
  L-kynurenine + glyoxylate => kynurenate + glycine + H2O [RHEA:65896]
  3-hydroxy-L-kynurenine + glyoxylate = xanthurenate + glycine + H2O [RHEA:65900]
  2-oxohexanoate + L-kynurenine => L-2-aminohexanoate + kynurenate + H2O [RHEA:66060]
  3-phenylpyruvate + L-kynurenine => kynurenate + L-phenylalanine + H2O [RHEA:66092]
  4-methylsulfanyl-2-oxobutanoate + L-kynurenine => kynurenate + L-methionine + H2O [RHEA:69096]
  2-oxo-3-sulfanylpropanoate + L-kynurenine => kynurenate + L-cysteine + H2O [RHEA:69104]
  indole-3-pyruvate + L-kynurenine => kynurenate + L-tryptophan + H2O [RHEA:66052]
  2-oxopentanoate + L-kynurenine => L-2-aminopentanoate + kynurenate + H2O [RHEA:66076]
  4-methyl-2-oxopentanoate + L-kynurenine => kynurenate + L-leucine + H2O [RHEA:66068]
  glyoxylate + L-methionine = 4-methylsulfanyl-2-oxobutanoate + glycine [RHEA:22884]
  L-2-aminoadipate + glyoxylate => 2-oxoadipate + glycine [RHEA:69112]
  L-tyrosine + glyoxylate = 3-(4-hydroxyphenyl)pyruvate + glycine [RHEA:69116]
  glyoxylate + L-phenylalanine = 3-phenylpyruvate + glycine [RHEA:69120]
  L-tryptophan + glyoxylate = indole-3-pyruvate + glycine [RHEA:69124]
  L-leucine + glyoxylate = 4-methyl-2-oxopentanoate + glycine [RHEA:69128]
  2-oxobutanoate + L-kynurenine => (2S)-2-aminobutanoate + kynurenate + H2O [RHEA:66044]
  2-oxoadipate + L-kynurenine => L-2-aminoadipate + kynurenate + H2O [RHEA:70047]
  Cofactors: pyridoxal 5'-phosphate
  Location: Mitochondrion
  Function: Transaminase with broad substrate specificity. Has transaminase activity towards aminoadipate, kynurenine, methionine and glutamate. Shows activity also towards tryptophan, aspartate and hydroxykynurenine. Accepts a variety of oxo-acids as amino-group acceptors, with a preference for 2-oxoglutarate, 2-oxocaproic acid, phenylpyruvate and alpha-oxo-gamma-methiol butyric acid. Can also use glyoxylate as amino-group acceptor (in vitro) (By similarity).
Step 6 of 6: Dihydrolipoyllysine-residue succinyltransferase component of 2-oxoglutarate dehydrogenase complex, mitochondrial, gene Dlst, UniProt Q9D2G2, EC 2.3.1.61
  N(6)-[(R)-S(8)-succinyldihydrolipoyl]-L-lysyl-[protein] + CoA => N(6)-[(R)-dihydrolipoyl]-L-lysyl-[protein] + succinyl-CoA [RHEA:15213]
  Cofactors: (R)-lipoate
  Location: Mitochondrion matrix. Nucleus
  Function: Dihydrolipoamide succinyltransferase (E2) component of the 2-oxoglutarate dehydrogenase complex (By similarity). The 2-oxoglutarate dehydrogenase complex catalyzes the overall conversion of 2-oxoglutarate to succinyl-CoA and CO(2) (By similarity). The 2-oxoglutarate dehydrogenase complex is mainly active in the mitochondrion. A fraction of the 2-oxoglutarate dehydrogenase complex also localizes in the nucleus and is required for lysine succinylation of histones: associates with KAT2A on chromatin and provides succinyl-CoA to histone succinyltransferase KAT2A (By similarity).
